Automatic matches of the figure's words to Homo sapiens gene names (unchecked): CD4, IFNG, NLRC5, CALR, PDIA3
Automatic matches of the figure's words to Mus musculus gene names (unchecked): Cd4, Ifng, Nlrc5, Tap2, Mp, Calr, Pdia3

Caption: IPA for pRMG cells after treatment with IFNγ was performed. Depicted is the canonical antigen presentation pathway. Yellow proteins are induced. The intensity of the yellow color indicates the degree of upregulation. Grey proteins are in the dataset but did not pass the analysis cutoffs of the pathway analysis. Purple circles highlight proteins (single circle) or complexes (double circles).
Paper: Proteomic Phenotyping of Stimulated Müller Cells Uncovers Profound Pro-Inflammatory Signaling and Antigen-Presenting Capacity. Adrian Schmalen, et al. Front Pharmacol. 2021;12:771571. PMC8585775, F7
Pathway figure: Proteomic Phenotyping of Stimulated Müller Cells Uncovers Profound Pro-Inflammatory Signaling and Antigen-Presenting Capacity
